# The Shiga Toxin B-Chain (ST-B) Family (TC 1.C.54)

Transporter Classification Database family. Class 1: Channels/Pores; subclass 1.C: Pore-Forming Toxins (Proteins and Peptides). 1 transport systems.

1.C.54.1.1  Shiga toxin B Chain (StxB; verotoxin B chain) precursor, ST-B
Example: BacteriaST-B of E. coli (P69178)
Protein: stxB (P69178) - Shiga-like toxin 1 subunit B - Bacteriophage H30 - Secreted
Structures: 2C5C, 1C48, 1D1K
PMIDs: 3049254
Pfam: PF02258